MNXR196588: steroid 15beta-monooxygenase

Reaction: 15-beta-hydroxyprogesterone (MNXM1372067) + 2 an oxidized [2Fe-2S] ferredoxin (MNXM20146) + H2O (WATER) = 2 H(+) (MNXM1) + 2 a reduced [2Fe-2S] ferredoxin (MNXM21524) + progesterone (MNXM730474) + O2 (MNXM735438)
Mass and charge balanced.
Compounds:
- 15-beta-hydroxyprogesterone (MNXM1372067; metacycM:CPD-12197), C21H30O3, charge 0, SMILES CC(=O)[C@H]1CC(O)C2[C@@H]3CCC4=CC(=O)CC[C@]4(C)C3CC[C@@]21C
- an oxidized [2Fe-2S] ferredoxin (MNXM20146; metacycM:Oxidized-2Fe-2S-Ferredoxins), Fe2S2*8, charge 2, SMILES [*][*][Fe+3]1([*][*])[S-2][Fe+3]([*][*])([*][*])[S-2]1
- H2O (WATER; mnx:WATER), H2O, charge 0, SMILES [H]O[H]
- H(+) (MNXM1; mnx:PROTON), H, charge 1, SMILES [H+]
- a reduced [2Fe-2S] ferredoxin (MNXM21524; metacycM:Reduced-2Fe-2S-Ferredoxins), Fe2S2*8, charge 1, SMILES [*][*][Fe+2]1([*][*])[S-2][Fe+3]([*][*])([*][*])[S-2]1
- progesterone (MNXM730474; chebi:17026), C21H30O2, charge 0, SMILES CC(=O)[C@H]1CC[C@H]2[C@@H]3CCC4=CC(=O)CC[C@]4(C)[C@H]3CC[C@]12C
- O2 (MNXM735438; chebi:15379), O2, charge 0, SMILES O=O
EC numbers: 1.14.15.8 (steroid 15beta-monooxygenase)

The same reaction in each source database:
- MetaCyc RXN-11240: progesterone + 2 a reduced [2Fe-2S] ferredoxin + dioxygen + 2 H+ => 15-beta-hydroxyprogesterone + 2 an oxidized [2Fe-2S] ferredoxin + H2O
